(5R)-Albaflavenol (cpd17941) in ModelSEED biochemistry

formula C15H24O, charge 0; SMILES CC1=C2[C@H](O)C[C@H](C)[C@]23CC[C@@H](C3)C1(C)C; InChIKey ZRRTYQUKAJCICD-APAOZMKASA-N

Synonyms: (+)-(5R)-epi-isozizaen-5-ol; (1R,2S,4R,8S)-2,6,7,7-tetramethyltricyclo[6.2.1.0(1,5)]undec-5-en-4-ol; (1R,3S,3aR,6S)-3,7,7,8-tetramethyl-2,3,4,5,6,7-hexahydro-1H-3a,6-methanoazulen-1-ol

KEGG C17955; MetaCyc CPD-9961; ChEBI 51479

Formed in:
- NADPH + O2 + H+ + epi-Isozizaene => H2O + NADP + (5R)-Albaflavenol (rxn15823, EC 1.14.13.106)
- O2 + 2 H+ + epi-Isozizaene + 2 reduced [2Fe-2S]-[ferredoxin] <=> H2O + (5R)-Albaflavenol + 2 oxidized [2Fe-2S]-[ferredoxin] (rxn49729)
- O2 + 2 H+ + epi-Isozizaene + 2 Reduced-ferredoxins <=> H2O + (5R)-Albaflavenol + 2 Oxidized-ferredoxins (rxn58318)
Consumed in:
- NADPH + O2 + H+ + (5R)-Albaflavenol => 2 H2O + NADP + Albaflavenone (rxn15824, EC 1.14.13.106)
- O2 + 2 H+ + (5R)-Albaflavenol + 2 reduced [2Fe-2S]-[ferredoxin] <=> 2 H2O + Albaflavenone + 2 oxidized [2Fe-2S]-[ferredoxin] (rxn49730)
- O2 + 2 H+ + (5R)-Albaflavenol + 2 Reduced-ferredoxins <=> 2 H2O + Albaflavenone + 2 Oxidized-ferredoxins (rxn60423)